Sansoninto
KEGG drug D06968

Properties
Component: Jujube seed, Poria sclerotium, Cnidium rhizome, Anemarrhena rhizome, Glycyrrhiza

Efficacy
Sedative-hypnotic

Classification
Therapeutic category of drugs in Japan > 5  Crude drugs and Chinese medicine formulations > 52  Traditional Chinese medicines > 520  Traditional Chinese medicines > 5200  Traditional Chinese medicines
Classification of Japanese OTC drugs > Kampo preparations > 78 Kampo formulas (210 formulas)
Risk category of Japanese OTC drugs > Second-class OTC drugs > TCM formulas > Sansoninto
Traditional Chinese Medicine in Japan > Formulas > Formulas for Qi > Sedative formulas

Comment
Therapeutic category: 5200
Product: D06968<JP>

Cross-references
PubChem: 51091310
